Cytochrome c oxidase assembly protein COX15 homolog (gene COX15, UniProt Q7KZN9, HMDBP08634)

Organism: Homo sapiens
EC: 1.17.99.9
Location: Mitochondrion membrane; Multi-pass membrane protein
General function: Involved in protein complex assembly
Specific function: May be involved in the biosynthesis of heme A.
Domains: COX15-CtaA (PF02628)

Reactions
Heme O = Heme A (experimental data; R07412)

Pathways
Acute Intermittent Porphyria (SMP00344); Congenital Erythropoietic Porphyria (CEP) or Gunther Disease (SMP00345); heme A biosynthesis; Hereditary Coproporphyria (HCP) (SMP00342); Oxidative phosphorylation (map00190); Porphyria Variegata (PV) (SMP00346); Porphyrin and chlorophyll metabolism (map00860); Porphyrin Metabolism (SMP00024)

Associated metabolites
Heme; Formyl-CoA; Heme O; Heme A

Gene Ontology
Biological process: respiratory chain complex IV assembly; mitochondrial electron transport, cytochrome c to oxygen; heme a biosynthetic process; respiratory gaseous exchange
Cellular component: mitochondrial respiratory chain; integral to membrane
Component: cell part; membrane
Function: catalytic activity
Molecular function: cytochrome-c oxidase activity; oxidoreductase activity, acting on the CH-CH group of donors
Process: cellular component organization or biogenesis; cellular component organization; cellular component assembly; macromolecular complex assembly; protein complex assembly

References
PMID 14702039, PMID 15489334, PMID 15164054, PMID 17974005, PMID 9878253, PMID 12474143, PMID 15235026, PMID 15863660